A compound

Properties:
Formula: C27H32O13
Exact mass: 564.1843
Mol weight: 564.53

Classification:
Lipids > PK  Polyketides > PK13 Aromatic polyketides > PK1304 Anthracenes and phenanthrenes
Phytochemical compounds > Polyketides > Anthraquinones > Anthrone type

Name of this compound: Cascaroside D
KEGG compound C16800

Cross-references:
CAS: 53861-35-1
PubChem: 96023324
ChEBI: 80737
KNApSAcK: C00031652
NIKKAJI: J2.020.903H
